# [3H]PSB-22219
Type: synthetic organic

Targets:
- P2Y12 receptor [P2RY12] (antagonist, selective; pKd 8.3; human; PMID 40367388)
- P2Y12 receptor [P2ry12] (antagonist, selective; pKd 8.3; rat)
- P2Y12 receptor [P2ry12] (antagonist, selective; pKd 6.6; mouse; PMID 40367388)